Organism: Homo sapiens
Source: CORUM
Cell line: HEY cells
Purification: coimmunoprecipitation
Reference: PMID 29439204

Subunits (3):
- ARHGEF18 (Rho/Rac guanine nucleotide exchange factor 18): Rho guanine nucleotide exchange factor 18
- ARRB1 (arrestin beta 1): Beta-arrestin-1
- ENAH (ENAH actin regulator): Protein enabled homolog

Complex: ARRB1-ARHGEF18-ENAH complex, induce by EDN-1
